Regulon: NanR (SiaQ) regulon
Species: Vibrio cholerae O1 biovar eltor str. N16961
Database: RegPrecise 3
Biological process: Sialic acid utilization
Effector: N-acetylmannosamine-6-phosphate
Regulator family: RpiR
Regulator locus tag: VC1775
Regulog: NanR (SiaQ) - Vibrionales
Regulator type: Transcription factor
Regulation mode: repressor
Size: 10 genes in 3 operons
Method: comparative genomics reconstruction; positions are relative to the first gene's start codon

Regulated operons:
Operon siaP-siaS-siaT-nanA-nanR
  Site: TTTGAAAATAATCTCCACC at -118 (score 5.9)
  siaP (VC1779): TRAP-type transport system, periplasmic component, predicted N-acetylneuraminate-binding protein
  siaS (VC1778): TRAP-type transport system, small permease component, predicted N-acetylneuraminate transporter
  siaT (VC1777): TRAP-type transport system, large permease component, predicted N-acetylneuraminate transporter
  nanA (VC1776): N-acetylneuraminate lyase (EC 4.1.3.3)
  nanR (VC1775): Sialic acid utilization regulator, RpiR family
Operon nanM-nanM
  Site: AGTGAAGATAATTTTTACT at -123 (score 5.6)
  nanM (VC1774): Sialic acid-induced transmembrane protein YjhT(NanM), possible mutarotase
  nanM (VC1773): Sialic acid-induced transmembrane protein YjhT(NanM), possible mutarotase
Operon nanE-nanK-nagA
  Site: GGTGGAGATTATTTTCAAA at -115 (score 5.9)
  nanE (VC1781): N-acetylmannosamine-6-phosphate 2-epimerase (EC 5.1.3.9)
  nanK (VC1782): N-acetylmannosamine kinase (EC 2.7.1.60)
  nagA (VC1783): N-acetylglucosamine-6-phosphate deacetylase (EC 3.5.1.25)
